# C1x-C2x:*-*:C1y+C2x-C2y+C2x; C1y-C2y:*-*:C1x+C1y+C1y-C2x+C1y+C1y
KEGG reaction class RC00138 (atom-type changes at the reaction centre, the different atoms and the matched atoms)

## Substrate-product pairs
  Cholesterol / 7-Dehydrocholesterol
  Desmosterol / 7-Dehydrodesmosterol
  Isofucosterol / 5-Dehydroavenasterol
  5-Dehydroepisterol / 24-Methylenecholesterol

## Reactions
  Cholesterol + NAD+ <=> 7-Dehydrocholesterol + NADH + H+ (R01451)
  Cholesterol + NADP+ <=> 7-Dehydrocholesterol + NADPH + H+ (R01456)
  Desmosterol + Acceptor <=> 7-Dehydrodesmosterol + Reduced acceptor (R03724)
  5-Dehydroavenasterol <=> Isofucosterol (R07487)
  5-Dehydroepisterol <=> 24-Methylenecholesterol (R07492)
  Cholesterol + Oxygen + NADH + H+ <=> 7-Dehydrocholesterol + NAD+ + 2 H2O (R11007)
  Cholesterol + Oxygen + NADPH + H+ <=> 7-Dehydrocholesterol + NADP+ + 2 H2O (R11008)

## Pathways
  Steroid biosynthesis (rn00100)
  Insect hormone biosynthesis (rn00981)
  Metabolic pathways (rn01100)
  Biosynthesis of secondary metabolites (rn01110)

## Orthologs
  7-dehydrocholesterol reductase [EC:1.3.1.21] (K00213)
  cholesterol 7-desaturase [EC:1.14.19.21] (K14938)
